Rab11fip3: innate immunity interactions
Curated in InnateDB. Organism: Mus musculus.

- Rab11fip3 interacts with Tal1 (physical association; Rab11fip3 dna). chromatin immunoprecipitation assay, hematopoietic progenitor cell, hematopoietic cell line, PMID 19346495